Regulated entity: PRPF4
Type: protein
Organism: Homo sapiens
Identifier: O43172
Protein name: U4/U6 small nuclear ribonucleoprotein Prp4

Curated causal relations that act on it:
- CDK11B (Cyclin-dependent kinase 11B) up-regulates the activity of PRPF4 by phosphorylation.
  Evidence (PMID 11418604; Homo sapiens): Furthermore, hPRP4 interacted directly with Clk1 on its COOH terminus, and the arginine and serine rich domain of hPRP4 was phosphorylated by Clk1 in vitro. Overexpression of Clk1 caused redistribution of hPRP4, from the speckled to the diffuse pattern in nucleoplasm, whereas inactive mutant of Clk1 caused no change of hPRP4 localization.